Organism: Homo sapiens

Regulation collected from pathway and interaction resources:
- IKBKB (Inhibitor of nuclear factor kappa-B kinase subunit beta) activates [this gene product] [PhosphoSite, SIGNOR, iPTMnet; PMID 31009856]
- TBK1 (Serine/threonine-protein kinase TBK1) acts on [this gene product] [PhosphoSite; PMID 32298923]
- Signalling regulators without a cited paper, each acts on [this gene product]: IKBKE [PhosphoSite]
- Phosphorylation at Ser17 by TBK1 [PhosphoSite]; IKBKE [PhosphoSite]
- Phosphorylation at Ser31 by IKBKB [PhosphoSite, SIGNOR; PMID 31009856]
- Binding partners, no direction known: ELOB [HINT, HPRD, SPIKE; PMID 12559969, 33961781, 16189514]; ELOC [HINT, Lit-BM-17, SPIKE; PMID 12559969, 19159283, 33961781, 21988832, 24337577, 16189514]

Intercellular roles and location: intracellular

Target: ASB8
Identifier: Q9H765
Protein name: Ankyrin repeat and SOCS box protein 8